# Nampt (nicotinamide phosphoribosyltransferase)

Organism: Mus musculus
Source: PhosphoSitePlus regulatory sites

Modified sites with a known effect (1):
- K53 acetylation: NSKVRKVkYEETVFY | domain NAMPT_N | function: enzymatic activity, inhibited | note: inhibits PBEF secretion | PMID 25921090

Protein type: Cell cycle regulation; Cofactor and Vitamin Metabolism - nicotinate and nicotinamide; Cytokine; EC 2.4.2.12; Transferase
UniProt: Q99KQ4
